Zfp983 (MGI:MGI:1920479)
Organism: Mus musculus
Type: Gene Ontology causal activity model

Annotated activities:
- Zfp983 acts causally upstream of or within response to bacterium [PMID 23012479]